RAB10
Organism: Homo sapiens

Complexes listed under this subunit:
- MICAL2, RAB10 [PDB; PDB:5szj]
- RAB10 x2, MICAL1 [PDB; PDB:9g0c, PDB:5lpn, PDB:9g0d]